3,5-dioxo-6-[4,5,7-trihydroxy-3-(3-oxobutanoyl)naphthalen-2-yl]hexanoate (cpd35442) in ModelSEED biochemistry

formula C20H17O9, charge -1, mass 401.349; SMILES CC(=O)CC(=O)c1c(CC(=O)CC(=O)CC(=O)[O-])cc2cc(O)cc(O)c2c1O; InChIKey KQWNMCHCVXVLRS-UHFFFAOYSA-M

Synonyms: 3,5-dioxo-6-[4,5,7-trihydroxy-3-(3-oxobutanoyl)naphthalen-2-yl]hexanoic acid

MetaCyc CPD-16647

Formed in:
- 3,5,7,9,11,13,15,17,19-nonaoxoicosanoate => 2 H2O + 3,5-dioxo-6-[4,5,7-trihydroxy-3-(3-oxobutanoyl)naphthalen-2-yl]hexanoate (rxn43833)
Consumed in:
- 3,5-dioxo-6-[4,5,7-trihydroxy-3-(3-oxobutanoyl)naphthalen-2-yl]hexanoate => H2O + H+ + Tcm F2 (rxn45317)